Olfr1009 (MGI:MGI:3030843)
GO-CAM causal activity model. Organism: Mus musculus.

Annotated activities:
- Or5g9 acts causally upstream of or within G protein-coupled receptor signaling pathway [PMID 14611657]
- Or5g9 acts causally upstream of or within sensory perception of smell [PMID 14611657]
- Or5g9 has olfactory receptor activity [PMID 14611657]
Other statements:
- Or5g9 (located in membrane) [PMID 14611657]